Type: synthetic organic

Targets:
- fms related receptor tyrosine kinase 3 [FLT3] (inhibitor, inhibition; pIC50 8.4; human; PMID 37535845)
- fms related receptor tyrosine kinase 3 [FLT3] (inhibitor, inhibition; pIC50 9.0; human; PMID 37535845)

Ligand: compound 34f [PMID: 37535845]